Pathway figure: Basic Protein Modules Combining Abscisic Acid and Light Signaling in Arabidopsis
Paper: Basic Protein Modules Combining Abscisic Acid and Light Signaling in Arabidopsis. Victor P. Bulgakov, et al. Front Plant Sci. 2021;12:808960. PMC8762054, F4
Possible Homo sapiens genes, matched automatically to the figure's text: COP1, DET1, CCA1

Caption: Crossing of HY5, DET1, and FHY3 signaling with ABI5 function. ABI5 expression is regulated in two ways. The first one represents activation of ABI5 expression by HY5 by the DET1 —‖ COP1 —‖ HY5 → ABI5 module. The second level of regulation is realized by parallel pathway via DET1 —‖ FHY3 → ABI5 and DET1/COP1 → PIF4 → ABI5 modules, where DET1/COP1 association promotes PIF4 expression and stabilizes PIF4 protein. DET1 also can form a complex with the CCA1/LHY module. Abbreviations: ABI5, ABA insensitive 5; phyA/B, phytochromes phyA and phyB; PIFs, phytochrome-interacting transcription factors; HY5, transcription factor HY5; FHY3, far-red elongated hypocotyls 3; BBX21, B-box zinc finger transcription factor BBX21; DET1, light-mediated development protein; CCA1, CCA1, circadian clock associated 1; LHY, late elongated hypocotyl; HFR1, transcription factor HFR1; COP1, E3 ubiquitin-protein ligase COP1; CBFs/DREBs, dehydration-responsive element-binding proteins.
